MNXR191714: tryptophan 2'-dioxygenase

Reaction: (2R)-2-hydroxy-2-(indol-3-yl)acetaldehyde (MNXM2936) + H2O2 (MNXM732620) = indole-3-acetaldehyde (MNXM518) + O2 (MNXM735438) + H2O (WATER)
Mass and charge balanced.
Compounds:
- (2R)-2-hydroxy-2-(indol-3-yl)acetaldehyde (MNXM2936; metacycM:3-INDOLYLGLYCOLALDEHYDE), C10H9NO2, charge 0, SMILES O=C[C@H](O)C1=CNC2=C1C=CC=C2
- H2O2 (MNXM732620; chebi:16240), H2O2, charge 0, SMILES [H]OO[H]
- indole-3-acetaldehyde (MNXM518; chebi:18086), C10H9NO, charge 0, SMILES O=CCC1=CNC2=C1C=CC=C2
- O2 (MNXM735438; chebi:15379), O2, charge 0, SMILES O=O
- H2O (WATER; mnx:WATER), H2O, charge 0, SMILES [H]O[H]
EC numbers: 1.13.99.3 (tryptophan 2'-dioxygenase)

The same reaction in each source database:
- MetaCyc RXN-5422: (indol-3-yl)acetaldehyde + dioxygen + H2O => (2R)-2-hydroxy-2-(indol-3-yl)acetaldehyde + hydrogen peroxide
